Reaction: (alpha-D-mannosyl)6-beta-D-mannosyl-diacetylchitobiosyldiphosphodolichol + Dolichyl phosphate D mannose = (alpha-D-mannosyl)7-beta-D-mannosyl-diacetylchitobiosyldiphosphodolichol + Dolichol phosphate
Not balanced or not checked.
Compounds:
- (alpha-D-mannosyl)6-beta-D-mannosyl-diacetylchitobiosyldiphosphodolichol (MNXM31423; chebi:37635)
- Dolichyl phosphate D mannose (MNXM733603; biggM:dolmanp)
- (alpha-D-mannosyl)7-beta-D-mannosyl-diacetylchitobiosyldiphosphodolichol (MNXM31424; chebi:37636)
- Dolichol phosphate (MNXM51499; hmdb:HMDB0006353), C15H29O4P, charge 0, SMILES CC(C)=CCC/C(C)=C/CCC(C)CCOP(=O)(O)O

The same reaction in each source database:
- BiGG: H+ + Dolichol phosphate C15H27O4P + (alpha-D-Mannosyl)7-beta-D-mannosyl-diacetylchitobiosyldiphosphodolichol = Dolichyl phosphate D mannose C21H38O9P + (alpha-D-Mannosyl)6-beta-D-mannosyl-diacetylchitobiosyldiphosphodolichol
- BiGG: Dolichol phosphate C15H27O4P + H+ + (alpha-D-Mannosyl)7-beta-D-mannosyl-diacetylchitobiosyldiphosphodolichol = Dolichyl phosphate D mannose C21H38O9P + (alpha-D-Mannosyl)6-beta-D-mannosyl-diacetylchitobiosyldiphosphodolichol

Names: Dolichyl-phosphate-mannose-glycolipid alpha-mannosyltransferase (m7mpdol); Dolichyl-phosphate-mannose-glycolipid alpha-mannosyltransferase (CHO)

Source identifiers: BiGG DOLPMT2_c, BiGG DOLPMT3er
MetaNetX MNXR97739
